MED21 (Homo sapiens): relations recorded in Comparative Toxicogenomics Database
This database curates links between chemicals and genes. Its gene-to-gene pairs are inferred by rule, often only because both genes are linked to the same chemical, so the cited papers may not show a direct effect.

MED21 has its state changed by AQP7 [PMID 11972053, 32406909]; AQP9 [PMID 11972053, 19341753, 32406909]; AS3MT [PMID 28537708, 32406909]; CTSL [PMID 23968587, 32406909]; GSTO1 [PMID 16930657, 32406909]; PNP [PMID 12928150, 19248796, 32406909]; SLCO1B1 [PMID 16479312, 32406909].
MED21 is affected by Resveratrol [PMID 23557933]; aflatoxin B1 [PMID 27153756]; all-trans-retinoic acid [PMID 15498508, 21934132]; antimycin A [PMID 33512557]; aristolochic acid A [PMID 33212167]; arsenite(3-) [PMID 32406909]; bisphenol A [PMID 29275510, 33376534]; cobalt dichloride [PMID 19376846]; copper(II) oxide [PMID 22077320]; copper(II) sulfate [PMID 19549813]; crocidolite asbestos [PMID 17331233]; cyclosporin A [PMID 25562108]; dicrotophos [PMID 28302478]; doxorubicin [PMID 29803840]; ivermectin [PMID 32959892]; ochratoxin A [PMID 22124623]; paracetamol [PMID 22230336]; picoxystrobin [PMID 33512557]; piroxicam [PMID 21858171]; quercetin [PMID 21632981]; sodium arsenate [PMID 12727804]; sodium arsenite [PMID 12727804]; tamibarotene [PMID 15498508]; tert-butyl hydroperoxide [PMID 15336504]; thimerosal [PMID 27188386].
MED21 is affected by urethane [PMID 28818685]; vorinostat [PMID 27188386].
MED21 is in a complex with G3BP1.